dTDP (cpd00297) in ModelSEED biochemistry

formula C10H13N2O11P2, charge -3, mass 400.0; SMILES Cc1cn([C@H]2C[C@H](O)[C@@H](COP(=O)([O-])OP(=O)([O-])[O-])O2)c(=O)[nH]c1=O; InChIKey UJLXYODCHAELLY-XLPZGREQSA-K

Synonyms: 5'-O-[(phosphonatooxy)phosphinato]thymidine; Deoxythymidine 5'-diphosphate; dTDP trianion; deoxy-TDP; thymidine 5'-(trihydrogen diphosphate) (9CI); thymidine 5'-diphosphate; thymidine 5'-diphosphate trianion; thymidine 5'-diphosphate(3-)

KEGG C00363; MetaCyc TDP; ChEBI 58369; BiGG dtdp

Formed in:
- ATP + dTMP <=> ADP + dTDP (rxn01513, EC 2.7.4.12, 2.7.4.13)
- H2O + TTP => Phosphate + H+ + dTDP (rxn01514, EC 3.6.1.15, 3.6.1.39)
- TTP + Cytidine <=> CMP + H+ + dTDP (rxn01515, EC 2.7.1.48)
- Uridine + TTP <=> H+ + UMP + dTDP (rxn01516, EC 2.7.1.48)
- Streptidine 6-phosphate + dTDP-L-dihydrostreptose <=> H+ + dTDP + O-1,4-alpha-L-Dihydrostreptosyl-streptidine 6-phosphate (rxn02947, EC 2.4.2.27)
- 3-O-Mycarosylerythronolide B + dTDP-alpha-D-desosamine <=> H+ + dTDP + Erythromycin D (rxn03820, EC 2.4.1.278)
- dTDP-D-mycaminose + Tylactone <=> H+ + dTDP + 5-O-beta-D-Mycaminosyltylactone (rxn04311, EC 2.4.1.316)
- dTDP-6-deoxy-D-allose + 5-O-beta-D-Mycaminosyltylonolide <=> H+ + dTDP + Demethyllactenocin (rxn04312, EC 2.4.1.317)
- dTDP-L-mycarose + Demethyllactenocin <=> H+ + dTDP + Demethylmacrocin (rxn04313, EC 2.4.1.-)
- dTDP-L-olivose + Oleandolide <=> H+ + dTDP + L-Olivosyl-oleandolide (rxn04316, EC 2.4.1.-)
- dTDP-D-desosamine + L-Oleandrosyl-oleandolide <=> H+ + dTDP + Romicil (rxn04318, EC 2.4.1.-)
- dTDP-D-desosamine + 10-Deoxymethynolide <=> H+ + dTDP + YC-17 (rxn04321, EC 2.4.1.277)
- dTDP-D-desosamine + Narbonolide <=> H+ + dTDP + Narbomycin (rxn04322, EC 2.4.1.277)
- dTDP-L-oleandrose + Avermectin B2a aglycone <=> H+ + dTDP + Avermectin B2a monosaccharide (rxn04345, EC 2.4.1.-)
- dTDP-L-oleandrose + Avermectin B2a monosaccharide <=> H+ + dTDP + Avermectin B2a (rxn04346, EC 2.4.1.-)
- dTDP-L-oleandrose + Avermectin A2a aglycone <=> H+ + dTDP + Avermectin A2a monosaccharide (rxn04347, EC 2.4.1.-)
- dTDP-L-oleandrose + Avermectin A2a monosaccharide <=> H+ + dTDP + Avermectin A2a (rxn04348, EC 2.4.1.-)
- dTDP-L-oleandrose + Avermectin B1a aglycone <=> H+ + dTDP + Avermectin B1a monosaccharide (rxn04349, EC 2.4.1.-)
- dTDP-L-oleandrose + Avermectin B1a monosaccharide <=> H+ + dTDP + Avermectin B1a (rxn04350, EC 2.4.1.-)
- dTDP-L-oleandrose + Avermectin A1a aglycone <=> H+ + dTDP + Avermectin A1a monosaccharide (rxn04351, EC 2.4.1.-)
- dTDP-L-oleandrose + Avermectin A1a monosaccharide <=> H+ + dTDP + Avermectin A1a (rxn04352, EC 2.4.1.-)
- dTDP-L-oleandrose + Avermectin B2b aglycone <=> H+ + dTDP + Avermectin B2b monosaccharide (rxn04353, EC 2.4.1.-)
- dTDP-L-oleandrose + Avermectin B2b monosaccharide <=> H+ + dTDP + Avermectin B2b (rxn04354, EC 2.4.1.-)
- dTDP-L-oleandrose + Avermectin A2b aglycone <=> H+ + dTDP + Avermectin A2b monosaccharide (rxn04355, EC 2.4.1.-)
- dTDP-L-oleandrose + Avermectin A2b monosaccharide <=> H+ + dTDP + Avermectin A2b (rxn04356, EC 2.4.1.-)
- dTDP-L-oleandrose + Avermectin B1b aglycone <=> H+ + dTDP + Avermectin B1b monosaccharide (rxn04357, EC 2.4.1.-)
- dTDP-L-oleandrose + Avermectin B1b monosaccharide <=> H+ + dTDP + Avermectin B1b (rxn04358, EC 2.4.1.-)
- dTDP-L-oleandrose + Avermectin A1b aglycone <=> H+ + dTDP + Avermectin A1b monosaccharide (rxn04359, EC 2.4.1.-)
- dTDP-L-oleandrose + Avermectin A1b monosaccharide <=> H+ + dTDP + Avermectin A1b (rxn04360, EC 2.4.1.-)
- Erythromycin C + dTDP-L-megosamine <=> H+ + dTDP + Megalomicin A (rxn04367)
- Urdamycinone B + dTDP-beta-L-rhodinose <=> H+ + dTDP + 100-1 (rxn04494)
- 100-1 + dTDP-beta-D-olivose <=> H+ + dTDP + Urdamycin B (rxn04495)
- 104-2 + dTDP-beta-D-olivose + dTDP-beta-L-rhodinose <=> 2 H+ + 2 dTDP + 124-1 (rxn04497)
- Urdamycinone F + dTDP-beta-D-olivose + 2 dTDP-beta-L-rhodinose <=> 3 H+ + 3 dTDP + Urdamycin F (rxn04499)
- Aquayamycin + dTDP-beta-L-rhodinose <=> H+ + dTDP + 100-2 (rxn04501)
- 100-2 + dTDP-beta-L-rhodinose <=> H+ + dTDP + Urdamycin G (rxn04502)
- Urdamycin G + dTDP-beta-D-olivose <=> H+ + dTDP + Urdamycin A (rxn04503)
- epsilon-Rhodomycinone + dTDP-beta-L-daunosamine <=> H+ + dTDP + Rhodomycin D (rxn04516, EC 2.4.1.-)
- Premithramycinone + dTDP-beta-D-olivose <=> H+ + dTDP + Premithramycin A1 (rxn04548)
- Premithramycin A1 + dTDP-beta-D-oliose <=> H+ + dTDP + Premithramycin A2' (rxn04549, EC 2.4.1.-)
- Premithramycin A2' + dTDP-beta-D-mycarose <=> H+ + dTDP + Premithramycin A3 (rxn04550, EC 2.4.1.-)
- Premithramycin A3 + 2 dTDP-beta-D-olivose <=> 2 dTDP + Premithramycin B (rxn04552)
- 2 S-Adenosyl-L-methionine + Coumermic acid + 2 dTDP-5-dimethyl-L-lyxose <=> 2 S-Adenosyl-homocysteine + 4 H+ + 2 dTDP + Coumermycin D (rxn04584)
- Novobiocic acid + dTDP-5-dimethyl-L-lyxose => H+ + dTDP + Desmethyldescarbamoylnovobiocin (rxn04586, EC 2.4.1.302)
- Chlorobiocic acid + dTDP-5-dimethyl-L-lyxose => H+ + dTDP + Novclobiocin 105 (rxn04589)
- dTDP-4-acetamido-4,6-dideoxy-D-galactose + Undecaprenyl-diphospho-N-acetylglucosamine-N-acetylmannosaminuronate <=> H+ + dTDP + Undecaprenyl-diphospho N-acetylglucosamine-N-acetylmannosaminuronate-N-acetamido-4,6-dideoxy-D-galactose (rxn08023, EC 2.4.1.-, 2.4.1.325)
- 3 H+ + dTDP-rhamnose + kdo-phospho-heptosyl-phospho-heptosyl-heptosyl-kdo2-lipidA <=> dTDP + inner core oligosaccharide lipid A (rxn09225)
- NAD + TTP <=> NADP + H+ + dTDP (rxn10060, EC 2.7.1.23)
- Undecaprenyl diphospho N-acetyl-glucosamine + dTDP-rhamnose <=> H+ + dTDP + rhamanosyl-N-acetylglucosamyl-undecaprenyl diphosphate (rxn10707)
- dTDP-rhamnose + phenol phthiocerol dimycocerosate (Mtb) <=> H+ + dTDP + rhamnose phenol phthiocerol dimycocerosate (Mtb) (rxn10721)
- dTDP-rhamnose + rhamnose phenol phthiocerol dimycocerosate (Mtb) <=> H+ + dTDP + rhamnose rhamnose phenol phthiocerol dimycocerosate (Mtb) (rxn10760)
- 5.5 UDP-glucose + UDP-galactose + 5.6 dTDP-rhamnose <=> 6.5 UDP + 5.6 dTDP + POLYS (rxn11301)
- 1.67 UDP-glucose + 1.66 GDP-mannose + 1.67 dTDP-rhamnose <=> 0.67 UDP + 1.66 GDP + 1.67 dTDP + generic udp-polysaccharide (rxn12335)
- 2 dTDP-rhamnose + Pseudomonas aeruginosa LPS core precursor 4+KDO2-lipidA <=> 2 dTDP + Pseudomonas aeruginosa LPS core precursor 5+KDO2-lipidA (rxn13868)
- H+ + dTDP-4-oxo-L-rhamnose + 3-hydroxydecanoyl-3-hydroxydecanoate <=> dTDP + L-rhamnosyl-3-hydroxydecanoyl-3-hydroxydecanoate (rxn13903)
- H+ + dTDP-4-oxo-L-rhamnose + L-rhamnosyl-3-hydroxydecanoyl-3-hydroxydecanoate <=> dTDP + L-rhamnosyl-Lrhamnosyl-3-hydroxydecanoyl-3-hydroxydecanoate (rxn13904)
- dTDP-D-olivose + Premithramycinone <=> H+ + dTDP + Premithramycin A1 (rxn13989, EC 2.4.1.-)
- dTDP-D-olivose + 100-1 <=> H+ + dTDP + Urdamycin B (rxn14030, EC 2.4.1.-)
- dTDP-rhamnose + alpha-D-Galactosyl-diphosphoundecaprenol <=> H+ + dTDP + alpha-L-Rhamnosyl-(1->3)-alpha-D-galactosyl-diphosphoundecaprenol (rxn14115, EC 2.4.1.-)
- dTDP-D-olivose + Urdamycin G <=> H+ + dTDP + Urdamycin A (rxn14253, EC 2.4.1.-)
- dTDP-beta-L-mycarose + Demethyllactenocin <=> H+ + dTDP + Demethylmacrocin (rxn14324, EC 2.4.1.318)
- dTDP-D-olivose + 104-2 + dTDP-beta-L-rhodinose <=> 2 H+ + 2 dTDP + 124-1 (rxn15634)
- dTDP-D-olivose + Urdamycinone F + 2 dTDP-beta-L-rhodinose <=> 3 H+ + 3 dTDP + Urdamycin F (rxn15635)
- Aklavinone + dTDP-L-rhodosamine <=> H+ + dTDP + Aclacinomycin T (rxn16172, EC 2.4.1.-, 2.4.1.326)
- Aclacinomycin T + dTDP-L-2-deoxyfucose <=> H+ + dTDP + Aclacinomycin S (rxn16173, EC 2.4.1.-, 2.4.1.327)
- dTDP-D-olivose + UWM6 => H+ + dTDP + C1'-C9-Glycosylated UWM6 (rxn16186, EC 2.4.1.-)
- dTDP-D-olivose + Premithramycin A3 => H+ + dTDP + 3A-Deolivosylpremithramycin B (rxn16192, EC 2.4.1.-)
- dTDP-D-olivose + 3A-Deolivosylpremithramycin B <=> H+ + dTDP + Premithramycin B (rxn16193, EC 2.4.1.-)
- dTDP-rhamnose + K-252c <=> H+ + dTDP + K-252d (rxn21221)
- K-252c + TDP-2-deoxy-5-keto-dihydrostreptose <=> H+ + dTDP + 2-deoxy-5-keto-dihydrostreptosyl-K252c (rxn21222)
- dTDP-L-ristosamine + K-252c <=> H+ + dTDP + holyrine A (rxn21228)
- dTDP-rhamnose + GlcNAc-PP-C50 <=> H+ + dTDP + Rha-GlcNAc-P-P-C50 (rxn21371, EC 2.4.1.-, 2.4.1.289)
- dTDP-rhamnose + 3-3-HAAs <=> H+ + dTDP + Mono-Rhamnolipids (rxn22123)
- dTDP-rhamnose + Mono-Rhamnolipids <=> H+ + dTDP + Di-Rhamnolipids (rxn22124)
- dTDP-rhamnose + Glc-beta-(1,6)-Glc-alpha-(1,4)-GlcA-beta-(1,2)-D-Man-alpha-(1,3)-D-Glc-beta-(1,4)-Glc-alpha-1-diphosphoundecaprenol <=> H+ + dTDP + L-Rha-beta-(1,6)-Glc-beta-(1,6)-Glc-alpha-(1,4)-GlcA-beta-(1,2)-D-Man-alpha-(1,3)-D-Glc-beta-(1,4)-Glc-alpha-1-diphosphoundecaprenol (rxn22158)
- dTDP-rhamnose + Lipopolysaccharides <=> dTDP + CPD0-944 (rxn26121)
- dTDP-rhamnose + Kaempferol 3-O-glucoside <=> dTDP + kaempferol-3-O-glucopyranoside-7-O-rhamnopyranoside (rxn26521, EC 2.4.1.-)
- dTDP-rhamnose + Kaempferol => H+ + dTDP + kaempferol-3-O-rhamnopyranoside (rxn26526, EC 2.4.1.-)
- dTDP-rhamnose + kaempferol-3-O-rhamnopyranoside <=> dTDP + kaempferol-3-O-rhamnopyranoside-7-O-rhamnopyranoside (rxn26527)
- dTDP [outside] <=> dTDP [inside] (rxn29338)
- H+ [outside] + dTDP [outside] <=> H+ [inside] + dTDP [inside] (rxn29870)
- dTDP-rhamnose + Undecaprenyl diphosphate galactose <=> H+ + dTDP + Undecaprenyl diphosphate galactose-rhamnose (rxn30538)
- ATP + Deoxy-TMP <=> ADP + dTDP (rxn34043, EC 2.7.4.9)
- dTDP [inside] + TTP [outside] <=> dTDP [outside] + TTP [inside] (rxn34498)
- TTP + Deoxycytidine <=> H+ + dCMP + dTDP (rxn36688, EC 2.7.1.74)
- TTP + phytolmonophosphate <=> dTDP + Phytyl diphosphate (rxn37301, EC 2.7.4.-)
- dTDP-alpha-D-desosamine + L-Oleandrosyl-oleandolide <=> H+ + dTDP + Romicil (rxn39725)
- dTDP-alpha-D-desosamine + 10-Deoxymethynolide <=> H+ + dTDP + YC-17 (rxn39726, EC 2.4.1.277)
- dTDP-alpha-D-desosamine + Narbonolide <=> H+ + dTDP + Narbomycin (rxn39727)
- dTDP-rhamnose + N-Acetyl-alpha-D-glucosaminyl-diphospho-trans,octacis-decaprenol <=> H+ + dTDP + alpha-L-Rhamnopyranosyl-(1->3)-N-acetyl-alpha-D-glucosaminyl-diphospho-trans,octacis-decaprenol (rxn40062, EC 2.4.1.289)
- dTDP-4-acetamido-4,6-dideoxy-D-galactose + N-Acetyl-beta-D-mannosaminuronosyl-(1->4)-N-acetyl-alpha-D-glucosaminyl-diphospho-ditrans,octacis-undecaprenol <=> H+ + dTDP + 4-Acetamido-4,6-dideoxy-alpha-D-galactosyl-(1->4)-N-acetyl-beta-D-mannosaminuronosyl-(1->4)-N-acetyl-alpha-D-glucosaminyl-diphospho-ditrans,octacis-undecaprenol (rxn40141)
- dTDP-L-epivancosamine + Desvancosaminyl-vancomycin <=> H+ + dTDP + Chloroorienticin B (rxn40349, EC 2.4.1.311)
- dTDP-3,4-dioxo-2,6-dideoxy-D-glucose => H+ + dTDP + Maltol (rxn41013)
- dTDP-rhamnose + (2R,3aS,5aS,10S,14S,15R,18aS,18bR)-10-ethyl-2,14-dihydroxy-15-methyl-1H,2H,3H,3aH,5aH,8H,10H,11H,12H,13H,14H,15H,16H,18aH,18bH-indeno[5,4-e]oxacyclopentadecane-8,16-dione <=> H+ + dTDP + (2R,3aS,5aS,10S,14S,15R,18aS,18bR)-10-ethyl-14-hydroxy-15-methyl-2-{[(3R,4R,5R,6S)-3,4,5-trihydroxy-6-methyloxan-2-yl]oxy}-1H,2H,3H,3aH,5aH,8H,10H,11H,12H,13H,14H,15H,16H,18aH,18bH-indeno[5,4-e]oxacyclopentadecane-8,16-dione (rxn41766)
- dTDP-rhamnose + 4-hydroxybenzoate methyl ester => H+ + dTDP + 4-O-(alpha-L-rhamnopyranosyl)-hydroxybenzoate methyl ester (rxn42593, EC 2.4.1.M3)
- dTDP-rhamnose + 8-Demethyltetracenomycin C => H+ + dTDP + 8-demethyl-8-alpha-L-rhamnosyl-tetracenomycin C (rxn42986, EC 2.4.1.331)
- dTDP-L-epivancosamine + devancosaminyl-vancomycin <=> H+ + dTDP + 4-epi-balhimycin (rxn43059, EC 2.4.1.311)
- dTDP-L-vancosamine + devancosaminyl-vancomycin <=> H+ + dTDP + Vancomycin (rxn43141, EC 2.4.1.322)
- dTDP-alpha-D-desosamine + Protomycinolide IV <=> H+ + dTDP + Mycinamicin VIII (rxn43802)
- dTDP-L-epivancosamine + 4-epi-balhimycin <=> H+ + dTDP + chloroeremomycin (rxn43906)
- dTDP-alpha-D-desosamine + Tylactone <=> H+ + dTDP + 20-deoxo-20-dihydro-12,13-deepoxyrosamicin (rxn43987)
- dTDP-rhamnose + O-methyl-4-O-(2-O-methyl-alpha-L-rhamnopyranosyl)-hydroxybenzoate <=> H+ + dTDP + O-methyl-4-O-[alpha-L-rhamnopyranosyl-(1->3)-2-O-methyl-alpha-L-rhamnopyranosyl]-hydroxybenzoate (rxn44860, EC 2.4.1.M4)
- dTDP-rhamnose + ginsenoside Rh1 <=> H+ + dTDP + ginsenoside Rg2 (rxn45035)
- Jadomycin A + dTDP-beta-L-digitoxose <=> H+ + dTDP + Jadomycin B (rxn46065)
- dTDP-beta-L-rhodinose + Aclacinomycin S <=> H+ + dTDP + Aclacinomycin N (rxn46578)
- dTDP-rhamnose + CPD-18669 <=> H+ + dTDP + CPD-18680 (rxn47063)
- dTDP-D-forosamine + (2R,3aS,5aR,5bS,9S,13S,14R,16aS,16bR)-9-ethyl-13-hydroxy-14-methyl-2-{[(3R,4R,5S,6S)-3,4,5-trimethoxy-6-methyloxan-2-yl]oxy}-1H,2H,3H,3aH,5aH,5bH,6H,7H,9H,10H,11H,12H,13H,14H,15H,16aH,16bH-as-indaceno[3,2-d]oxacyclododecane-7,15-dione <=> H+ + dTDP + Spinosyn A (rxn47377)
- GTP + dTMP <=> GDP + dTDP (rxn47401)
- dTDP-rhamnose + CPD-18679 <=> H+ + dTDP + CPD-18681 (rxn48338)
- dTDP-6-deoxy-D-allose + Mycinamicin VII <=> H+ + dTDP + Mycinamicin VI (rxn48415)
- dTDP-beta-L-mycarose + demethyllactenocin <=> H+ + dTDP + Demethylmacrocin (rxn48920)
- dTDP-6-deoxy-D-allose + 5-O-beta-D-Mycaminosyltylonolide <=> H+ + dTDP + demethyllactenocin (rxn48982)
- Streptidine 6-phosphate + dTDP-L-dihydrostreptose <=> H+ + dTDP + O-1,4-alpha-L-Dihydrostreptosyl-streptidine 6-phosphate (rxn49621)
- dTDP-4-acetamido-4,6-dideoxy-D-galactose + N-Acetyl-beta-D-mannosaminuronosyl-(1->4)-N-acetyl-alpha-D-glucosaminyl-diphospho-ditrans,octacis-undecaprenol <=> H+ + dTDP + Undecaprenyl-diphospho N-acetylglucosamine-N-acetylmannosaminuronate-N-acetamido-4,6-dideoxy-D-galactose (rxn49842)
- dTDP-L-vancosamine + Desvancosaminyl-vancomycin <=> H+ + dTDP + Vancomycin (rxn51085)
- Aclacinomycin S + dTDP-L-2-deoxyfucose <=> H+ + dTDP + 2-deoxy-alpha-L-fucosylaclacinomycin S (rxn51416)
- dTDPglucose + an N-acylsphing-4-enine <=> H+ + dTDP + Glucocerebroside (rxn51718)
- dTDP-L-vancosamine + Desvancosaminyl-vancomycin <=> H+ + dTDP + epivancomycin (rxn52179)
- dTDP-L-vancosamine + Chloroorienticin B <=> H+ + dTDP + Chloroeremomycin (rxn52180)
- H+ + TTP + Deoxyribonucleotide <=> dTDP + 2'-Deoxyribonucleoside diphosphate (rxn55201)
- dGTP + dTMP <=> dGDP + dTDP (rxn55204)
- dGMP + TTP <=> dGDP + dTDP (rxn55205)
- dTDP-rhamnose + L-Arginyl-protein <=> H+ + dTDP + N(omega)-(alpha-L-rhamnosyl)-L-arginyl-[protein] (rxn56144)
- dTDP-rhamnose + alpha-D-Man-(1->2)-alpha-D-Man-(1->3)-alpha-D-Gal-di-trans,octa-cis-undecaprenyl diphosphate <=> H+ + dTDP + alpha-L-Rha-(1->2)-alpha-D-Man-(1->2)-alpha-D-Man-(1->3)-alpha-D-Gal-di-trans,octa-cis-undecaprenyl diphosphate (rxn56210)
- dTDP-4-deoxy-4-{[(S-3-hydroxybutanoyl-D-alanyl]amino}-alpha-D-quinovose + alpha-D-GlcNAc-(1->3)-alpha-L-QuiNAc-(1->3)-alpha-D-GlcNAc-PP-undecaprenol <=> H+ + dTDP + beta-D-Qui4N(D-Ala-SHb)-(1->6)-alpha-D-GlcNAc-(1->3)-alpha-L-QuiNAc-(1->3)-alpha-D-GlcNAc-PP-Und (rxn57137)
- dTDP-rhamnose + alpha-D-GlcNAc-(1->4)-beta-D-Gal-(1->3)-GalNAc-PP-Und <=> H+ + dTDP + alpha-L-Rha-(1->4)-alpha-D-GlcNAc-(1->4)-beta-D-Gal-(1->3)-GalNAc-PP-Und (rxn57210)
- dTDP-rhamnose + alpha-D-Gal-(1->3)-alpha-D-GlcNAc-diphospho-ditrans,octacis-undecaprenol <=> H+ + dTDP + alpha-L-Rha-(1->2)-alpha-D-Gal-(1->3)-alpha-D-GlcNAc-PP-Und (rxn57309)
- dTDP-rhamnose + alpha-D-Glc-(1->3)-alpha-D-GalNAc-PP-Und <=> H+ + dTDP + alpha-L-Rha-(1->4)-alpha-D-Glc-(1->3)-alpha-D-GalNAc-PP-Und (rxn57653)
- dTDP-3-acetamido-3,6-dideoxy-alpha-D-glucopyranose + alpha-L-Rha-(1->4)-beta-D-Gal-(1->3)-alpha-D-GalNAc-PP-Und <=> H+ + dTDP + alpha-D-Qui3NAc-(1->3)-alpha-L-Rha-(1->4)-beta-D-Gal-(1->3)-alpha-D-GalNAc-PP-Und (rxn57672)
- dTDP-4-acetamido-4,6-dideoxy-D-glucose + alpha-D-Man-(1->4)-beta-D-Gal-(1->3)-alpha-D-GlcNAc-PP-Und <=> H+ + dTDP + beta-D-Qui4NAc-(1->2)-alpha-D-Man-(1->4)-beta-D-Gal-(1->3)-alpha-D-GlcNAc-PP-Und (rxn57994)
- dTDP-rhamnose + alpha-L-Rha-(1->2)-alpha-L-Rha-(1->3)-alpha-D-GlcNAc-PP-Und <=> H+ + dTDP + alpha-L-Rha-(1->3)-alpha-L-Rha-(1->2)-alpha-L-Rha-(1->3)-alpha-D-GlcNAc-PP-Und (rxn58207)
- dTDP-3-acetamido-3,6-dideoxy-alpha-D-galactopyranose + alpha-L-Rha-(1->2)-alpha-L-Rha-(1->3)-beta-L-Rha-(1->4)-alpha-D-GlcNAc-PP-Und <=> H+ + dTDP + alpha-D-Fuc3NAc-(1->2)-alpha-L-Rha-(1->2)-alpha-L-Rha-(1->3)-beta-L-Rha-(1->4)-alpha-D-GlcNAc-PP-Und (rxn58286)
- dTDP-rhamnose + Cytochrome-c-arginines <=> H+ + dTDP + an [elongation factor P]-N-(beta-L-rhamnosyl)-L-arginine (rxn58449)
- dTDP-rhamnose + Orientin <=> H+ + dTDP + Isoorientin 2''-O-rhamnoside (rxn58501)
- dTDP-3-deoxy-3-formamido-alpha-D-fucose + beta-D-Man-(1->3)-beta-D-Glc-(1->3)-alpha-D-GlcNAc-PP-Und <=> H+ + dTDP + alpha-D-Fuc3NFo-(1->3)-beta-D-Man-(1->3)-beta-D-Glc-(1->3)-alpha-D-GlcNAc-PP-undecaprenol (rxn58633)
- dTDP-3-acetamido-3,6-dideoxy-alpha-D-glucopyranose + beta-D-Ribf-(1->4)-beta-D-Gal-(1->3)-alpha-D-GalNAc-diphospho-ditrans,octacis-undecaprenol <=> H+ + dTDP + beta-D-Qui3NAc-(1->3)-beta-D-Ribf-(1->4)-beta-D-Gal-(1->3)-alpha-D-GalNAc-PP-Und (rxn58648)
- H2O + dTDP-D-beta-fucofuranose + [beta-D-Fucf-(1->3)-beta-6DManHep-(1->3)]n-alpha-D-GlcNAc-PP-undecaprenol <=> 2 H+ + dTDP + alpha-D-Fucf-(1->3)-[beta-D-Fucf-(1->3)-beta-6DManHep-(1->3)]n-alpha-D-GlcNAc-PP-undecaprenol (rxn58671)
- dTDP-sibirosamine + sibiromycin aglycon => H+ + dTDP + sibiromycin (rxn58803)
- dTDP-rhamnose + alpha-D-Glcl-(1->4)-beta-D-Gal-(1->3)-alpha-D-GalNAc-diphospho-ditrans,octacis-undecaprenol <=> H+ + dTDP + alpha-L-Rha-(1->4)-alpha-D-Glc-(1->4)-beta-D-Gal-(1->3)-GalNAc-PP-Und (rxn58811)
- dTDP-D-forosamine + (2R,3aS,5aR,5bS,9S,13S,14R,16aS,16bR)-9-ethyl-13-hydroxy-2-{[(3R,4R,5S,6S)-5-hydroxy-3,4-dimethoxy-6-methyloxan-2-yl]oxy}-14-methyl-1H,2H,3H,3aH,5aH,5bH,6H,7H,9H,10H,11H,12H,13H,14H,15H,16aH,16bH-as-indaceno[3,2-d]oxacyclododecane-7,15-dione <=> H+ + dTDP + Spinosyn K (rxn58898)
- dTDP-4-deoxy-4-[(S)-3-hydroxybutanoylamino]-alpha-D-quinovose + beta-D-GalNAc-(1->4)-alpha-L-Rha-(1->3)-alpha-D-GlcNAc6Ac-PP-Und <=> H+ + dTDP + alpha-DQui4NBuS3OH-(1->4)-beta-D-GalNAc-(1->4)-alpha-L-Rha-(1->3)-alpha-D-GlcNAc6Ac-PP-Und (rxn58958)
- dTDP-D-beta-fucofuranose + beta-6DManHep-(1->3)-alpha-D-GlcNAc-PP-undecaprenol <=> H+ + dTDP + beta-D-Fucf-(1->3)-beta-6DManHep-(1->3)-alpha-D-GlcNAc-PP-undecaprenol (rxn59012)
- dTDP-rhamnose + alpha-L-Rha-(1->2)-alpha-D-Gal-(1->3)-alpha-D-GlcNAc-PP-Und <=> H+ + dTDP + alpha-L-Rha-(1->2)-alpha-L-Rha-(1->2)-alpha-D-Gal-(1->3)-alpha-D-GlcNAc-PP-Und (rxn59054)
- dTDP-rhamnose + alpha-L-Rha-(1->4)-alpha-D-Glc-(1->3)-alpha-D-GalNAc-PP-Und <=> H+ + dTDP + alpha-L-Rha-(1->2)-alpha-L-Rha-(1->4)-alpha-D-Glc-(1->3)-alpha-D-GalNAc-PP-Und (rxn59429)
- dTDP-rhamnose + beta-D-Qui4NAc-(1->2)-alpha-D-Man-(1->4)-beta-D-Gal-(1->3)-alpha-D-GlcNAc-PP-Und <=> H+ + dTDP + beta-D-Qui4NAc-(1->2)-[alpha-L-Rha-(1->3)]-alpha-D-Man-(1->4)-beta-D-Gal-(1->3)-alpha-D-GlcNAc-PP-Und (rxn59560)
- dTDP-rhamnose + alpha-L-Rha-(1->3)-alpha-L-Rha-(1->2)-alpha-L-Rha-(1->3)-alpha-D-GlcNAc-PP-Und <=> H+ + dTDP + alpha-L-Rha-(1->2)-alpha-L-Rha-(1->3)-alpha-L-Rha-(1->2)-alpha-L-Rha-(1->3)-alpha-D-GlcNAc-PP-Und (rxn59630)
- dTDP-3-acetamido-3,6-dideoxy-alpha-D-glucopyranose + alpha-D-Man-(1->3)-alpha-L-Fuc-(1->3)-alpha-D-GalNAc-PP-Und <=> H+ + dTDP + alpha-D-Qui3NAc-(1->3)-alpha-D-Man-(1->3)-alpha-L-Fuc-(1->3)-alpha-D-GalNAc-PP-Und (rxn59770)
- dTDP-rhamnose + beta-L-Rha-(1->4)-alpha-D-GlcNAc-PP-Und <=> H+ + dTDP + alpha-L-Rha-(1->3)-beta-L-Rha-(1->4)-alpha-D-GlcNAc-PP-Und (rxn59808)
- dTDP-3-acetamido-3,6-dideoxy-alpha-D-galactopyranose + beta-D-Gal-(1->4)-alpha-D-Glc-(1->4)-alpha-D-GalNAc-(1->3)-alpha-D-GalNAc-PP-Und <=> H+ + dTDP + alpha-D-Fuc3NAc-(1->4)-beta-D-Gal-(1->4)-alpha-D-Glc-(1->4)-alpha-D-GalNAc-(1->3)-alpha-D-GalNAc-PP-Und (rxn60062)
- dTDP-rhamnose + 6-O-acetyl-alpha-D-GlcNAc-PP-Und <=> H+ + dTDP + alpha-L-Rha-(1->3)-alpha-D-GlcNAc6Ac-PP-Und (rxn60072)
- dTDP-4-deoxy-4-[(N-acetyl-L-seryl)amino]-alpha-D-quinovose + beta-D-Ribf-(1->4)-alpha-D-GalNAc-(1->3)-alpha-D-GlcNAc-PP-Und <=> H+ + dTDP + beta-D-Qui4N(L-SerAc)-(1->3)-beta-D-Ribf-(1->4)-alpha-D-GalNAc-(1->3)-alpha-D-GlcNAc-PP-Und (rxn60085)
- Undecaprenyl diphospho N-acetyl-glucosamine + dTDP-rhamnose <=> H+ + dTDP + beta-L-Rha-(1->4)-alpha-D-GlcNAc-PP-Und (rxn60103)
- dTDP-rhamnose + alpha-L-FucNAc-(1->3)-alpha-L-FucNAc-(1->3)-alpha-D-GlcNAc-PP-Und <=> H+ + dTDP + alpha-L-Rha-(1->3)-alpha-L-FucNAc-(1->3)-alpha-L-FucNAc-(1->3)-alpha-D-GlcNAc-PP-Und (rxn60124)
- dTDP-rhamnose + alpha-D-GlcNAc-(1->P->6)-alpha-D-Glc-(1->2)-beta-D-Glc-(1->3)-alpha-D-GlcNAc-PP-Und <=> H+ + dTDP + beta-L-Rha-(1->4)-alpha-D-GlcNAc-(1->P->6)-alpha-D-Glc-(1->2)-beta-D-Glc-(1->3)-alpha-D-GlcNAc-PP-Und (rxn60155)
- dTDP-rhamnose + beta-D-Gal-(1->3)-alpha-D-GalNAc-diphospho-ditrans,octacis-undecaprenol <=> H+ + dTDP + alpha-L-Rha-(1->4)-beta-D-Gal-(1->3)-alpha-D-GalNAc-PP-Und (rxn60389)
- dTDP-rhamnose + alpha-L-Rha-(1->3)-alpha-D-GlcNAc-PP-Und <=> H+ + dTDP + alpha-L-Rha-(1->2)-alpha-L-Rha-(1->3)-alpha-D-GlcNAc-PP-Und (rxn60548)
- dTDP-rhamnose + alpha-L-Rha-(1->3)-beta-L-Rha-(1->4)-alpha-D-GlcNAc-PP-Und <=> H+ + dTDP + alpha-L-Rha-(1->2)-alpha-L-Rha-(1->3)-beta-L-Rha-(1->4)-alpha-D-GlcNAc-PP-Und (rxn60572)
- dTDP-3-acetamido-3,6-dideoxy-alpha-D-galactopyranose + alpha-D-Glc-(1->4)-alpha-D-GalNAc-(1->3)-alpha-D-GlcNAc-PP-undecaprenol <=> H+ + dTDP + beta-D-FucNAc-(1->6)-alpha-D-Glc-(1->4)-alpha-D-GalNAc-(1->3)-alpha-D-GlcNAc-PP-undecaprenol (rxn60610)
- dTDP-D-beta-fucofuranose + beta-6DManHep-(1->3)-beta-D-Fucf-(1->3)-beta-6DManHep-(1->3)-alpha-D-GlcNAc-PP-undecaprenol <=> H+ + dTDP + beta-D-Fucf-(1->3)-beta-6DManHep-(1->3)-beta-D-Fucf-(1->3)-beta-6DManHep-(1->3)-alpha-D-GlcNAc-PP-undecaprenol (rxn60719)
Consumed in:
- H2O + dTDP => Phosphate + H+ + dTMP (rxn01511, EC 3.6.1.5, 3.6.1.6)
- ATP + dTDP <=> ADP + TTP (rxn01512, EC 2.7.4.6)
- H+ + dTDP + 3-O-Mycarosylerythronolide B <=> dTDP-beta-L-mycarose + Erythronolide B (rxn03819, EC 2.4.1.-, 2.4.1.328)
- ATP + dTDP <=> ADP + Deoxy-TTP (rxn34044, EC 2.7.4.6)